leukotriene biosynthesis

Source: MetaCyc pathway diagram

Processes:
1. O2 + arachidonate => (5S)-HPETE
   catalysed by: 5-LO
2. (5S)-HPETE => H2O + leukotriene A4
   catalysed by: 5-LO
3. glutathione + leukotriene A4 => leukotriene-C4
   catalysed by: leukotriene C4 synthase
4. a proteinogenic amino acid + leukotriene-C4 => an α-(γ-L-glutamyl)-L-amino acid + leukotriene-D4
   catalysed by: γ-glutamyl transferase 5 (γ-glutamyltransferase 5 large subunit, γ-glutamyltransferase 5 small subunit)
5. H2O + leukotriene-D4 => gly + leukotriene-E4
   catalysed by: hRDP; Dipeptidase 2 / LTD4 dipeptidase 2
6. H2O + leukotriene A4 => leukotriene B4
   catalysed by: leukotriene A4 hydrolase

Identifier: PWY66-375
